Reaction: Histidyl-Lysyl-Threonine [side 1] = Histidyl-Lysyl-Threonine [side 2]
Mass and charge balanced. Transport between compartments.
Compounds:
- Histidyl-Lysyl-Threonine (MNXM744746; biggM:hislysthr), C16H29N6O5, charge 1, SMILES C[C@@H](O)[C@@H](NC(=O)[C@H](CCCC[NH3+])NC(=O)[C@H](N)CC1=CNC=N1)C(=O)O

The same reaction in each source database:
- BiGG: Histidyl-Lysyl-Threonine [model boundary] = Histidyl-Lysyl-Threonine [extracellular]

Names: Exchange of HisLysThr

Source identifiers: BiGG EX_hislysthr_e
MetaNetX MNXR156836
